Styrene
Mus musculus, Comparative Toxicogenomics Database, MeSH D020058

Styrene affects the expression of mRNA:
- Ccl2, Cxcl1, Cxcl2, Hmox1, Il6, Tgfb1, Tgm2, Tnf, Vcam1 (PMID 36912746)
- Atf3, Egr1, Fos, Myb, Nfil3, Nr4a1, Tfec (PMID 28951217)

Styrene results in decreased expression of mRNA:
- Bcl6, Bmal1, Bptf, Clock, Erg, Klf7, Nfil3, Npas2, Nr4a2, Nr4a3, Rora, Zbtb20, Zkscan3 (PMID 28951217)
- Scgb1a1 (PMID 19428955)

Styrene results in increased expression of mRNA:
- Bhlhe40, Dbp, E2f8, Hes6, Hlf, Mxd3, Nr1d1, Nr1d2, Per2, Per3, Sp5, Tef (PMID 28951217)

Styrene results in increased activity of protein:
- Gclc (PMID 16971035)

Styrene results in decreased expression of protein:
- Il4 (PMID 16879906)

Interactions in context:
- CYP2E1 protein affects the metabolism of Styrene (PMID 12746132)
- CYP2E1 protein results in increased metabolism of Styrene (PMID 24320693)
- CYP2E1 protein results in increased susceptibility to Styrene (PMID 15110085)
- [Disulfiram results in decreased activity of CYP2E1 protein] which affects the activity of Styrene (PMID 20470765)
- [Ditiocarb co-treated with CYP2E1 gene mutant form] results in decreased metabolism of Styrene (PMID 12746132)
- CYP2F2 gene mutant form results in decreased susceptibility to Styrene (PMID 24320693, 28962520)
- CYP2F2 protein results in increased metabolism of Styrene (PMID 22386858, 24320693, 28962520)
- [CYP2F2 protein results in increased metabolism of Styrene] which results in increased abundance of 4-vinylphenol (PMID 24320693)
- [CYP2F2 protein results in increased metabolism of Styrene] which results in increased abundance of styrene glycol (PMID 24320693)
- CYP2F2 protein results in increased susceptibility to Styrene (PMID 22386858)
- EPHX1 protein results in decreased susceptibility to Styrene (PMID 22386858)
- KRAS gene polymorphism results in increased susceptibility to Styrene (PMID 12807761)
- POR protein results in increased metabolism of Styrene (PMID 22386858)
- POR protein results in increased susceptibility to Styrene (PMID 22386858)
- PTHLH gene polymorphism results in increased susceptibility to Styrene (PMID 12807761)
- TRPA1 results in increased susceptibility to Styrene (PMID 20176620)

Effects on cell and tissue processes:
- Styrene affects lymphocyte homeostasis, in Lung, Lymphocytes (PMID 36912746)
- CYP2F2 gene mutant form inhibits the reaction [Styrene results in increased positive regulation of cell population proliferation], in Lung (PMID 28962520)
- CYP2F2 promotes the reaction [Styrene results in increased positive regulation of cell population proliferation], in Lung (PMID 28962520)
- Styrene results in increased positive regulation of cell population proliferation, in Lung (PMID 28962520)
- Styrene affects regulation of lymphocyte migration, in Lung, Lymphocytes (PMID 36912746)
